Ortholog: Deltaretrovirus gag-pro-pol polyprotein
KEGG ortholog K23454
Symbol: gag-pro-pol

Pathways:
  Viral genome structure (map03230)

Functional classification:
  KEGG Orthology (KO) > Brite Hierarchies > Viral protein families > Viral proteins
  Viral proteins > ssRNA-RT viruses > Human T-cell leukemia virus

References:
  Agbuya PG et al. Proteolytic processing of the human T-cell lymphotropic virus 1 reverse transcriptase: identification of the N-terminal cleavage site by mass spectrometry. Arch Biochem Biophys 392:93-102 (2001) doi:10.1006/abbi.2001.2432
